A pathway curated in 19 organisms.

Sub-pathway: D-xylulose 5-phosphate from L-arabinose (fungal route)
Step 1 of 5:
- NAD(P)H-dependent D-xylose reductase xyl1 (EC 1.1.1.430, 1.1.1.431), 1 protein: an alditol + NAD(+) = an aldose + NADH + H(+); an alditol + NADP(+) = an aldose + NADPH + H(+); xylitol + NAD(+) = D-xylose + NADH + H(+); xylitol + NADP(+) = D-xylose + NADPH + H(+)
Step 2 of 5:
- L-arabinitol 4-dehydrogenase (EC 1.1.1.12), 6 proteins: L-arabinitol + NAD(+) = L-xylulose + NADH + H(+)
Step 3 of 5:
- L-xylulose reductase (EC 1.1.1.10), 2 proteins: xylitol + NADP(+) = L-xylulose + NADPH + H(+)
Step 4 of 5:
- Probable D-xylulose reductase A (EC 1.1.1.9), 8 proteins: xylitol + NAD(+) = D-xylulose + NADH + H(+)
- D-xylulose reductase A (EC 1.1.1.9), 2 proteins: xylitol + NAD(+) = D-xylulose + NADH + H(+)
- D-xylulose reductase (EC 1.1.1.9), 2 proteins: xylitol + NAD(+) = D-xylulose + NADH + H(+)

Pathway: L-arabinose degradation via L-arabinitol (carbohydrate degradation).
